Curated chemical-gene interactions, Comparative Toxicogenomics Database
Organism: Homo sapiens

The compound binds to protein:
- ATOX1 (PMID 24469739)

Interactions in context:
- Copper promotes the reaction [the compound binds to ATOX1 protein] (PMID 24469739)

Compound: trans-(PtCl2(NH3)(thiazole)) (MeSH C504858)
